# [Protein]-L-cysteine + 5-Carboxy-1-(5-O-phospho-beta-D-ribofuranosyl)pyridin-1-ium-3-carbonyl adenylate + Reduced acceptor <=> [Protein]-L-cysteine + Pyridinium-3-carboxy-5-thiocarboxylic acid mononucleotide + AMP + Acceptor
KEGG reaction R13531

Equation:
[Protein]-L-cysteine + 5-Carboxy-1-(5-O-phospho-beta-D-ribofuranosyl)pyridin-1-ium-3-carbonyl adenylate + Reduced acceptor <=> [Protein]-L-cysteine + Pyridinium-3-carboxy-5-thiocarboxylic acid mononucleotide + AMP + Acceptor

Compounds:
AMP (C00020, C10H14N5O7P)
Acceptor (C00028)
Reduced acceptor (C00030)
[Protein]-L-cysteine (C02743, C4H6N2O2SR2)
5-Carboxy-1-(5-O-phospho-beta-D-ribofuranosyl)pyridin-1-ium-3-carbonyl adenylate (C21877, C22H27N6O17P2)
Pyridinium-3-carboxy-5-thiocarboxylic acid mononucleotide (C21878, C12H15NO10PS)

Enzymes:
extrinsic cysteine-dependent pyridinium-3,5-bisthiocarboxylic acid mononucleotide synthase (EC 4.4.1.45)

Comment:
the second step of two-step reaction (see R13530, R12059+R13531)
